T-box(Thr) regulon
Staphylococcus capitis SK14, RegPrecise 3

Biological process: Amino acid metabolism
Effector: Thr-tRNA
Regulator family: RF00230
Regulog: T-box(Thr) - Staphylococcaceae
Regulator type: RNA regulatory element
Size: 1 genes in 1 operons
Method: comparative genomics reconstruction; positions are relative to the first gene's start codon

Regulated operons:
Operon thrS
  Element: AACTATTGAAGATAA... at -301 (score 86.5)
  thrS (STACA0001_2343): Threonyl-tRNA synthetase (EC 6.1.1.3)
